pep (ZFIN:ZDB-GENE-070117-2255)
Organism: Danio rerio
Type: Gene Ontology causal activity model

Annotated activities:
- ZDB-GENE-070117-2255 acts causally upstream of or within developmental pigmentation [PMID 9007256]